Organism: Homo sapiens

Causal relations, from stimulus to outcome:
1. FN1 (Fibronectin) [extracellular] up-regulates Epithelial-mesenchymal_transition (phenotype) (indirect).
  Evidence (PMID 28109697; Homo sapiens): Epithelial-Mesenchymal Transition (EMT) is a dynamic process through which epithelial cells transdifferentiate from an epithelial phenotype into a mesenchymal phenotype.Here we investigate the role of the extracellular matrix (ECM) protein fibronectin (FN) in this process. We demonstrate that inhibition of FN fibrillogenesis blocks activation of the Transforming Growth Factor-Beta (TGF-β) signaling pathway via Smad2 signaling, decreases cell migration and ultimately leads to inhibition of EMT.
2. MMP2 (72 kDa type IV collagenase) [extracellular] up-regulates Epithelial-mesenchymal_transition (phenotype) (indirect).
  Evidence (PMID 31886121; Homo sapiens): Matrix metalloproteinases (MMPs) play significant roles in cellular regeneration, programmed death, angiogenesis, and many other essential tissular functions, involved in the normal development and also in pathological processes, such as the EMT.
3. VIM (Vimentin) [extracellular] up-regulates Epithelial-mesenchymal_transition (phenotype) (indirect).
  Evidence (PMID 34638469; Homo sapiens): These signalling cascades are also implicated in the induction of EMT via the transcriptional control of EMT-associated transcription factors, such as SNAI1, TWIST, ZEB1, SLUG and TCF3 leading to vimentin expression, as described above (Figure 2).
4. Wnt (protein family: WNT10B, WNT7A, WNT9A, WNT9B, WNT11, WNT1, WNT2, WNT5A, WNT3, WNT3A, WNT4, WNT7B, WNT2B, WNT8B, WNT10A, WNT8A, WNT5B, WNT16, WNT6) [extracellular] up-regulates the activity of Frizzled (protein family) [receptor] by binding.
  Evidence (PMID 23290138; Homo sapiens): Wnt proteins bind to the frizzled receptors and lrp5/6 co-receptors, and through stabilizing the critical mediator betBeta-catenin, initiate a complex signaling cascade that plays an important role in regulating cell proliferation and differentiation.
5. TGFb (protein family: TGFB1, TGFB3, TGFB2) [extracellular] increases the expression of SMAD2/SMAD4 (complex) [nuclear factor] by transcriptional regulation (indirect).
  Evidence (PMID 30017632; Homo sapiens): Transforming growth factor-β1 (TGF-β1) is considered as a crucial mediator in tissue fibrosis and causes tissue scarring largely by activating its downstream small mother against decapentaplegic (Smad) signaling. Different TGF-β signalings play different roles in fibrogenesis. TGF-β1 directly activates Smad signaling which triggers pro-fibrotic gene overexpression. Excessive studies have demonstrated that dysregulation of TGF-β1/Smad pathway was an important pathogenic mechanism in tissue fibrosis. Smad2 and Smad3 are the two major downstream regulator that promote TGF-β1-mediated tissue fibrosis, while Smad7 serves as a negative feedback regulator of TGF-β1/Smad pathway thereby protects against TGF-β1-mediated fibrosis.
6. TGFb (protein family) [extracellular] increases the expression of SMAD3/SMAD4 (complex) [nuclear factor] by transcriptional regulation (indirect).
  Evidence (PMID 30017632; Homo sapiens): Transforming growth factor-β1 (TGF-β1) is considered as a crucial mediator in tissue fibrosis and causes tissue scarring largely by activating its downstream small mother against decapentaplegic (Smad) signaling. Different TGF-β signalings play different roles in fibrogenesis. TGF-β1 directly activates Smad signaling which triggers pro-fibrotic gene overexpression. Excessive studies have demonstrated that dysregulation of TGF-β1/Smad pathway was an important pathogenic mechanism in tissue fibrosis. Smad2 and Smad3 are the two major downstream regulator that promote TGF-β1-mediated tissue fibrosis, while Smad7 serves as a negative feedback regulator of TGF-β1/Smad pathway thereby protects against TGF-β1-mediated fibrosis.
7. Hypoxia (stimulus) [extracellular] up-regulates the activity of HIF1A [nuclear factor].
  Evidence (PMID 11248550; Homo sapiens): The HIF-1α subunit is subjected to oxygen-dependent ubiquitination and proteasomal degradation that is mediated by the von Hippel-Lindau protein. Interaction of HIF-1α transactivation domains with coactivators is induced by hypoxia.
8. RTKs (protein family: MUSK, EGFR, ERBB2, NTRK1, INSR, CSF1R, RET, IGF1R, MET, ROS1, PDGFRB, KIT, FGFR1, INSRR, PDGFRA, FLT1, EPHA1, FGFR2, ERBB3, FGFR4, FGFR3, EPHA2, EPHA3, EPHA8, EPHB2, LTK, AXL, RYK, TIE1, FLT4, KDR, FLT3, EPHB3, EPHA5, EPHB4, EPHB1, EPHA4, ROR1, ROR2, TEK, MST1R, TYRO3, DDR1, MERTK, PTK7, ERBB4, EPHA7, NTRK3, NTRK2, DDR2, AATK, LMTK2, EPHA6, ALK) [receptor] up-regulates the activity of PI3K (complex) by binding.
  Evidence (PMID 17306385; Homo sapiens): Another phospholipid modifying signaling pathway activated by RTKs is the PI3K pathway. This heterodimeric enzyme comprises two subunits, the p85 regulatory subunit harboring two SH2 domains, and the p110 catalytic subunit. PI3K activation may be achieved by binding of its p85 regulatory subunit to an activated receptor. Alternatively, RTK signaling may activate the small G protein Ras, which in turn recruits PI3K to the plasma membrane and induces a stimulatory conformational change in the lipid kinase
9. NOTCH1 (Neurogenic locus notch homolog protein 1) represses the expression of CDH1 [receptor] by transcriptional regulation.
  Evidence (PMID 23973264; Homo sapiens, endothelial cell): In immortalized endothelial cells, Notch-1 indirectly represses E-cadherin gene expression through E-boxes in its promoter, inducing an EMT phenotype
10. NOTCH1 increases the expression of SNAI2 by transcriptional regulation.
  Evidence (PMID 23973264; Homo sapiens): Notch directly stimulates the Slug promoter, resulting in the up-regulation of Slug and initiation of EMT in endothelial cells
11. NOTCH1 up-regulates the activity of HIF1A [nuclear factor] by relocalization.
  Evidence (PMID 16256737; Homo sapiens, neuron): The notch intracellular domain interacts with hif-1alpha and hif-1alpha is recruited to notch-responsive promoters upon notch activation under hypoxic conditions.
12. NOTCH1 increases the expression of SNAI1 [nuclear factor] by transcriptional regulation.
  Evidence (PMID 23973264; Homo sapiens): Notch also upregulates Snail and stabilizes it under hypoxic conditions in cancer cells
13. CDH1 (Cadherin-1) [receptor] down-regulates Epithelial-mesenchymal_transition (phenotype) (indirect).
  Evidence (PMID 15601859): A hallmark characteristic of epithelial tumor progression as well as some processes of normal development is the loss of the epithelial phenotype and acquisition of a motile or mesenchymal phenotype. Such epithelial to mesenchymal transitions are accompanied by the loss of E-cadherin function by either transcriptional or posttranscriptional mechanisms.
14. CDH1 [receptor] up-regulates the activity of CTNNB1 by binding.
  Evidence (PMID 21255999; Homo sapiens): At its C-terminus, cadherin interacts with β-catenin, which dynamically associates with α-catenin, a direct binding partner of filamentous actin
15. Frizzled (protein family: FZD9, FZD6, FZD7, FZD5, FZD2, FZD8, FZD3, FZD4, FZD10, FZD1) [receptor] up-regulates the activity of DVL1 by binding.
  Evidence (PMID 22944199; Homo sapiens): When canonical wnts bind to their respective fzd receptors, heterotrimeric g-proteins and dsh get activated and lead to the recruitment of axin to the fzd co-receptor lrp.
16. SNAI2 (Zinc finger protein SNAI2) increases the expression of VIM [extracellular] by transcriptional regulation.
  Evidence (PMID 34638469; Homo sapiens): These signalling cascades are also implicated in the induction of EMT via the transcriptional control of EMT-associated transcription factors, such as SNAI1, TWIST, ZEB1, SLUG and TCF3 leading to vimentin expression, as described above (Figure 2).
17. SNAI2 represses the expression of CDH1 [receptor] by transcriptional regulation.
  Evidence (PMID 15311212; Homo sapiens): Known E-cadherin transcriptional repressors, such as SLUG (SNAI2), SIP1 (ZEB2), TWIST1, SNAIL (SNAI1) and ZEB1 (TCF8), but not E12/E47 (TCF3), had a lack of upregulation in cells expressing mutated E-cadherin compared to WT.
18. PI3K (complex: PIK3R1, PIK3CA) up-regulates the activity of AKT (protein family) (indirect).
  Evidence (PMID 19573809; Homo sapiens, breast cancer cell): However, here we show through phosphoprotein profiling and functional genomic studies that many PIK3CA mutant cancer cell lines and human breast tumors exhibit only minimal AKT activation and a diminished reliance on AKT for anchorage-independent growth
19. SNAI1 (Zinc finger protein SNAI1) [nuclear factor] increases the expression of VIM [extracellular] by transcriptional regulation.
  Evidence (PMID 34638469; Homo sapiens): These signalling cascades are also implicated in the induction of EMT via the transcriptional control of EMT-associated transcription factors, such as SNAI1, TWIST, ZEB1, SLUG and TCF3 leading to vimentin expression, as described above (Figure 2).
20. SNAI1 [nuclear factor] increases the expression of SNAI2 by transcriptional regulation.
  Evidence (PMID 18832382; Homo sapiens, HEK-293T cell): We then analyzed the effect of Snail1 depletion on expression of the other four E-cadherin repressors, whose levels become increased by HMGA2 overexpression, Snail2, ZEB1, ZEB2, and Twist in the same panel of cells (Fig. 7, A–C). Depletion of the induced Snail1 levels by the shRNA led to a concomitant and significant decrease in Snail2, ZEB1, and ZEB2 mRNA levels. In the case of ZEB1 and ZEB2, their expression was decreased almost down to the levels of the parental epithelial cells (NMuMG-m). In contrast, Twist levels remained unaltered by the knock-down of endogenous Snail1 (Fig. 7C). These results demonstrate that Snail1 regulates specifically the expression of Snail2, ZEB1, and ZEB2 but not that of Twist. The data suggest that HMGA2 causes EMT by inducing at least two primary transcriptional mediators of this process, Snail1 and Twist.
21. SNAI1 [nuclear factor] represses the expression of CDH1 [receptor] by transcriptional regulation.
  Evidence (PMID 15311212; Homo sapiens): Known E-cadherin transcriptional repressors, such as SLUG (SNAI2), SIP1 (ZEB2), TWIST1, SNAIL (SNAI1) and ZEB1 (TCF8), but not E12/E47 (TCF3), had a lack of upregulation in cells expressing mutated E-cadherin compared to WT.
22. SNAI1 [nuclear factor] increases the expression of ZEB1 [nuclear factor] by transcriptional regulation.
  Evidence (PMID 18832382; Canidae, 95C cell): We then analyzed the effect of Snail1 depletion on expression of the other four E-cadherin repressors, whose levels become increased by HMGA2 overexpression, Snail2, ZEB1, ZEB2, and Twist in the same panel of cells (Fig. 7, A–C). Depletion of the induced Snail1 levels by the shRNA led to a concomitant and significant decrease in Snail2, ZEB1, and ZEB2 mRNA levels. In the case of ZEB1 and ZEB2, their expression was decreased almost down to the levels of the parental epithelial cells (NMuMG-m). In contrast, Twist levels remained unaltered by the knock-down of endogenous Snail1 (Fig. 7C). These results demonstrate that Snail1 regulates specifically the expression of Snail2, ZEB1, and ZEB2 but not that of Twist. The data suggest that HMGA2 causes EMT by inducing at least two primary transcriptional mediators of this process, Snail1 and Twist.
23. SNAI1 [nuclear factor] represses the expression of CLDN4 by transcriptional regulation.
  Evidence (PMID 23743355; Homo sapiens): The pro-EMT repressor Snail directly interacts with E-boxes within the promoters of occludin and claudins-3, -4, and -7, but not ZO-1, and suppresses their promoter activities thus reducing mRNA and protein content
24. SNAI1 [nuclear factor] increases the expression of ZEB2 [nuclear factor] by transcriptional regulation.
  Evidence (PMID 18832382; Homo sapiens): We then analyzed the effect of Snail1 depletion on expression of the other four E-cadherin repressors, whose levels become increased by HMGA2 overexpression, Snail2, ZEB1, ZEB2, and Twist in the same panel of cells (Fig. 7, A–C). Depletion of the induced Snail1 levels by the shRNA led to a concomitant and significant decrease in Snail2, ZEB1, and ZEB2 mRNA levels. In the case of ZEB1 and ZEB2, their expression was decreased almost down to the levels of the parental epithelial cells (NMuMG-m). In contrast, Twist levels remained unaltered by the knock-down of endogenous Snail1 (Fig. 7C). These results demonstrate that Snail1 regulates specifically the expression of Snail2, ZEB1, and ZEB2 but not that of Twist. The data suggest that HMGA2 causes EMT by inducing at least two primary transcriptional mediators of this process, Snail1 and Twist.
25. SNAI1 [nuclear factor] represses the expression of CLDN3 [receptor] by transcriptional regulation.
  Evidence (PMID 23589827; Homo sapiens, breast cancer cell): In breast cancer cells, SMAD3 and -4 form a complex with SNAIL1 and repress claudin-3 expression, probably through binding to SMAD binding elements that were found adjacent to SNAIL binding E-box sites on the claudin-3 promoter
26. SNAI1 [nuclear factor] represses the expression of OCLN by transcriptional regulation.
  Evidence (PMID 12668723; Homo sapiens): Transfection experiments with various promoter constructs as well as electrophoretic mobility assays revealed that Snail binds directly to the E-boxes of the promoters of claudin/occludin genes, resulting in complete repression of their promoter activity.
27. SNAI1 [nuclear factor] represses the expression of CLDN7 by transcriptional regulation.
  Evidence (PMID 23743355; Homo sapiens): The pro-EMT repressor Snail directly interacts with E-boxes within the promoters of occludin and claudins-3, -4, and -7, but not ZO-1, and suppresses their promoter activities thus reducing mRNA and protein content
28. HIF1A (Hypoxia-inducible factor 1-alpha) [nuclear factor] increases the expression of MMP2 [extracellular] by transcriptional regulation.
  Evidence (PMID 23093058; Homo sapiens): After exposure to hypoxia, HIF-1α protein was up-regulated, both mRNA and protein levels of E-cadherin were down-regulated and MMP-2 was up-regulated, while HIF-1α mRNA showed no significant change.
29. HIF1A [nuclear factor] up-regulates Epithelial-mesenchymal_transition (phenotype) (indirect).
  Evidence (PMID 27476001; Homo sapiens, prostate cancer cell line): Our present study reveals that DAB2IP prevents EMT and metastasis of prostate cancer through targeting PROX1 gene transcription and destabilizing HIF1α protein, which provides a new insight into mechanism that DAB2IP regulates EMT and PCa metastasis.
30. HIF1A [nuclear factor] represses the expression of CDH1 [receptor] by transcriptional regulation.
  Evidence (PMID 23093058; Homo sapiens): After exposure to hypoxia, HIF-1α protein was up-regulated, both mRNA and protein levels of E-cadherin were down-regulated and MMP-2 was up-regulated, while HIF-1α mRNA showed no significant change.
31. HIF1A [nuclear factor] increases the expression of TWIST1 [nuclear factor] by transcriptional regulation.
  Evidence (PMID 18635960; Homo sapiens): Hypoxia Promotes Cancer Metastasis throughthe Induction of EMT. Regulation of TWIST Expression by HIF-1 and its Critical Rolein Hypoxia Mediated EMT. Repressionof endogenous HIF-1αby siRNA in cells under hypoxia revertedtheTWISTlevels to pre-hypoxic status, demonstrating that HIF-1αis the major regulator ofTWISTexpression.
32. SMAD2/SMAD4 (complex: SMAD4, SMAD2) [nuclear factor] increases the expression of SNAI1 [nuclear factor] by transcriptional regulation.
  Evidence (PMID 18832382; Homo sapiens, HEK-293T cell): In the present study we investigated the molecular mechanisms by which HMGA2 induces EMT. We found that HMGA2 regulates expression of many important repressors of E-cadherin. Among these, we analyzed in detail the zinc-finger transcription factor SNAIL1, which plays key roles in tumor progression and EMT. We demonstrate that HMGA2 directly binds to the SNAIL1 promoter and acts as a transcriptional regulator of SNAIL1 expression. Furthermore, we observed that HMGA2 cooperates with the TGF-beta/Smad pathway in regulating SNAIL1 gene expression. The mechanism behind this cooperation involves physical interaction between these factors, leading to an increased binding of Smads to the SNAIL1 promoter
33. SMAD2/SMAD4 (complex) [nuclear factor] up-regulates the activity of HMGA2 by binding.
  Evidence (PMID 18832382; Homo sapiens, HEK-293T cell): In the present study we investigated the molecular mechanisms by which HMGA2 induces EMT. We found that HMGA2 regulates expression of many important repressors of E-cadherin. Among these, we analyzed in detail the zinc-finger transcription factor SNAIL1, which plays key roles in tumor progression and EMT. We demonstrate that HMGA2 directly binds to the SNAIL1 promoter and acts as a transcriptional regulator of SNAIL1 expression. Furthermore, we observed that HMGA2 cooperates with the TGF-beta/Smad pathway in regulating SNAIL1 gene expression. The mechanism behind this cooperation involves physical interaction between these factors, leading to an increased binding of Smads to the SNAIL1 promoter
34. SMAD3/SMAD4 (complex: SMAD3, SMAD4) [nuclear factor] increases the expression of SNAI1 [nuclear factor] by transcriptional regulation.
  Evidence (PMID 18832382; Homo sapiens, HEK-293T cell): In the present study we investigated the molecular mechanisms by which HMGA2 induces EMT. We found that HMGA2 regulates expression of many important repressors of E-cadherin. Among these, we analyzed in detail the zinc-finger transcription factor SNAIL1, which plays key roles in tumor progression and EMT. We demonstrate that HMGA2 directly binds to the SNAIL1 promoter and acts as a transcriptional regulator of SNAIL1 expression. Furthermore, we observed that HMGA2 cooperates with the TGF-beta/Smad pathway in regulating SNAIL1 gene expression. The mechanism behind this cooperation involves physical interaction between these factors, leading to an increased binding of Smads to the SNAIL1 promoter
35. SMAD3/SMAD4 (complex) [nuclear factor] up-regulates the activity of HMGA2 by binding.
  Evidence (PMID 18832382; Homo sapiens, HEK-293T cell): In the present study we investigated the molecular mechanisms by which HMGA2 induces EMT. We found that HMGA2 regulates expression of many important repressors of E-cadherin. Among these, we analyzed in detail the zinc-finger transcription factor SNAIL1, which plays key roles in tumor progression and EMT. We demonstrate that HMGA2 directly binds to the SNAIL1 promoter and acts as a transcriptional regulator of SNAIL1 expression. Furthermore, we observed that HMGA2 cooperates with the TGF-beta/Smad pathway in regulating SNAIL1 gene expression. The mechanism behind this cooperation involves physical interaction between these factors, leading to an increased binding of Smads to the SNAIL1 promoter
36. CLDN3 (Claudin-3) [receptor] down-regulates Epithelial-mesenchymal_transition (phenotype) (indirect).
  Evidence (PMID 12668723; Mus musculus): When Snail was overexpressed in cultured mouse epithelial cells, EMT was induced with concomitant repression of the expression of claudins and occludin not only at the protein but also at the mRNA level.
37. CLDN4 (Claudin-4) down-regulates Epithelial-mesenchymal_transition (phenotype) (indirect).
  Evidence (PMID 12668723; Mus musculus): When Snail was overexpressed in cultured mouse epithelial cells, EMT was induced with concomitant repression of the expression of claudins and occludin not only at the protein but also at the mRNA level.
38. DVL1 (Segment polarity protein dishevelled homolog DVL-1) down-regulates the activity of GSK3B/Axin/APC (complex) by binding.
  Evidence (PMID 20837657; Homo sapiens): In canonical wnt signaling, dsh phosphorylation inhibits the apcaxingsk3 complex, leading to beta-catenin stabilization.
39. CLDN7 (Claudin-7) down-regulates Epithelial-mesenchymal_transition (phenotype) (indirect).
  Evidence (PMID 12668723; Mus musculus): When Snail was overexpressed in cultured mouse epithelial cells, EMT was induced with concomitant repression of the expression of claudins and occludin not only at the protein but also at the mRNA level.
40. CTNNB1 (Catenin beta-1) up-regulates TCF7 [nuclear factor] by binding.
  Evidence (PMID 15735151; Homo sapiens, T-lymphocyte): Activated dvl binds and inhibits the phosphorylation of beta catenin by gsk3beta/alfa, blocking beta catenin degradation (fig 2?2),), so that beta catenin accumulates and translocates to the nucleus, where it interacts with the t cell specific factor (tcf)/lymphoid enhancer binding factor 1 (lef-1) transcription factor and induces the transcription of target genes such as c-jun, c-myc, and cyclin d1
41. CTNNB1 up-regulates the activity of LEF1 [nuclear factor] by binding.
  Evidence (PMID 15735151; Homo sapiens, T-lymphocyte): Activated dvl binds and inhibits the phosphorylation of beta catenin by gsk3beta/alfa, blocking beta catenin degradation), so that beta catenin accumulates and translocates to the nucleus, where it interacts with the t cell specific factor (tcf)/lymphoid enhancer binding factor 1 (lef-1) transcription factor and induces the transcription of target genes such as c-jun, c-myc, and cyclin d1
42. HMGA2 (High mobility group protein HMGI-C) increases the expression of SNAI1 [nuclear factor] by transcriptional regulation.
  Evidence (PMID 18832382; Homo sapiens, HEK-293T cell): In the present study we investigated the molecular mechanisms by which HMGA2 induces EMT. We found that HMGA2 regulates expression of many important repressors of E-cadherin. Among these, we analyzed in detail the zinc-finger transcription factor SNAIL1, which plays key roles in tumor progression and EMT. We demonstrate that HMGA2 directly binds to the SNAIL1 promoter and acts as a transcriptional regulator of SNAIL1 expression. Furthermore, we observed that HMGA2 cooperates with the TGF-beta/Smad pathway in regulating SNAIL1 gene expression. The mechanism behind this cooperation involves physical interaction between these factors, leading to an increased binding of Smads to the SNAIL1 promoter
43. HMGA2 increases the expression of TWIST1 [nuclear factor] by transcriptional regulation.
  Evidence (PMID 18832382; Homo sapiens, HEK-293T cell): We then analyzed the effect of Snail1 depletion on expression of the other four E-cadherin repressors, whose levels become increased by HMGA2 overexpression, Snail2, ZEB1, ZEB2, and Twist in the same panel of cells (Fig. 7, A–C). Depletion of the induced Snail1 levels by the shRNA led to a concomitant and significant decrease in Snail2, ZEB1, and ZEB2 mRNA levels. In the case of ZEB1 and ZEB2, their expression was decreased almost down to the levels of the parental epithelial cells (NMuMG-m). In contrast, Twist levels remained unaltered by the knock-down of endogenous Snail1 (Fig. 7C). These results demonstrate that Snail1 regulates specifically the expression of Snail2, ZEB1, and ZEB2 but not that of Twist. The data suggest that HMGA2 causes EMT by inducing at least two primary transcriptional mediators of this process, Snail1 and Twist.
44. OCLN (Occludin) down-regulates Epithelial-mesenchymal_transition (phenotype) (indirect).
  Evidence (PMID 12668723; Mus musculus): When Snail was overexpressed in cultured mouse epithelial cells, EMT was induced with concomitant repression of the expression of claudins and occludin not only at the protein but also at the mRNA level.
45. AKT (protein family: AKT1, AKT2, AKT3) down-regulates the activity of GSK3B/Axin/APC (complex) by phosphorylation.
  Evidence (PMID 16293724; Homo sapiens): We show that PGE2 stimulates colon cancer cell growth through its heterotrimeric guanine nucleotide-binding protein (G protein)-coupled receptor, EP2, by a signaling route that involves the activation of phosphoinositide 3-kinase and the protein kinase Akt by free G protein betagamma subunits and the direct association of the G protein alphas subunit with the regulator of G protein signaling (RGS) domain of axin. This leads to the inactivation and release of glycogen synthase kinase 3beta from its complex with axin, thereby relieving the inhibitory phosphorylation of beta-catenin and activating its signaling pathway.
46. ZEB2 (Zinc finger E-box-binding homeobox 2) [nuclear factor] represses the expression of CDH1 [receptor] by transcriptional regulation.
  Evidence (PMID 15311212; Homo sapiens): Known E-cadherin transcriptional repressors, such as SLUG (SNAI2), SIP1 (ZEB2), TWIST1, SNAIL (SNAI1) and ZEB1 (TCF8), but not E12/E47 (TCF3), had a lack of upregulation in cells expressing mutated E-cadherin compared to WT.
47. ZEB2 [nuclear factor] represses the expression of GJB2 by transcriptional regulation.
  Evidence (PMID 16314317; Homo sapiens): SIP1/ZEB2 is a member of the δEF-1 family of two-handed zinc finger nuclear factors. The expression of these transcription factors is associated with epithelial mesenchymal transitions (EMT) during development. we could demonstrate physical interaction at the chromatin level between SIP1 and the promoter regions of E-cadherin, plakophilin 2, connexin 26 and ZO-3, all of which contain SIP1-binding sites. Hence, we have to conclude that E-cadherin and other junctional genes are simultaneously downregulated as part of the SIP1 driven reprogramming during EMT.
48. ZEB2 [nuclear factor] destabilizes hsa-miR-200a-3p (microRNA) by post transcriptional regulation.
  Evidence (PMID 24627491; Homo sapiens): Epithelial-mesenchymal transition (EMT) is required for the specification of tissues during embryonic development and is recapitulated during the metastatic progression of tumors. The miR-200 family plays a critical role in enforcing the epithelial state with their expression lost in cells undergoing EMT. EMT can be mediated by activation of the ZEB1 and ZEB2 (ZEB) transcription factors, which repress miR-200 expression via a self-reinforcing double negative feedback loop to promote the mesenchymal state.
49. ZEB2 [nuclear factor] destabilizes mir-205 (non-coding RNA) by post transcriptional regulation.
  Evidence (PMID 24627491; Homo sapiens): Epithelial-mesenchymal transition (EMT) is required for the specification of tissues during embryonic development and is recapitulated during the metastatic progression of tumors. The miR-200 family plays a critical role in enforcing the epithelial state with their expression lost in cells undergoing EMT. EMT can be mediated by activation of the ZEB1 and ZEB2 (ZEB) transcription factors, which repress miR-200 expression via a self-reinforcing double negative feedback loop to promote the mesenchymal state.
50. ZEB2 [nuclear factor] represses the expression of PKP2 by transcriptional regulation.
  Evidence (PMID 16314317; Homo sapiens): SIP1/ZEB2 is a member of the δEF-1 family of two-handed zinc finger nuclear factors. The expression of these transcription factors is associated with epithelial mesenchymal transitions (EMT) during development. we could demonstrate physical interaction at the chromatin level between SIP1 and the promoter regions of E-cadherin, plakophilin 2, connexin 26 and ZO-3, all of which contain SIP1-binding sites. Hence, we have to conclude that E-cadherin and other junctional genes are simultaneously downregulated as part of the SIP1 driven reprogramming during EMT.
51. ZEB2 [nuclear factor] represses the expression of TJP3 by transcriptional regulation.
  Evidence (PMID 16314317; Homo sapiens): SIP1/ZEB2 is a member of the δEF-1 family of two-handed zinc finger nuclear factors. Here, we show that expression of SIP1 in human epithelial cells results in a clear morphological change from an epithelial to a mesenchymal phenotype. Induction of this epithelial dedifferentiation was accompanied by repression of several cell junctional proteins, with concomitant repression of their mRNA levels. The expression of these transcription factors is associated with epithelial mesenchymal transitions (EMT) during development. we could demonstrate physical interaction at the chromatin level between SIP1 and the promoter regions of E-cadherin, plakophilin 2, connexin 26 and ZO-3, all of which contain SIP1-binding sites. Hence, we have to conclude that E-cadherin and other junctional genes are simultaneously downregulated as part of the SIP1 driven reprogramming during EMT.
52. ZEB1 (Zinc finger E-box-binding homeobox 1) [nuclear factor] increases the expression of VIM [extracellular] by transcriptional regulation.
  Evidence (PMID 34638469; Homo sapiens): These signalling cascades are also implicated in the induction of EMT via the transcriptional control of EMT-associated transcription factors, such as SNAI1, TWIST, ZEB1, SLUG and TCF3 leading to vimentin expression, as described above (Figure 2).
53. ZEB1 [nuclear factor] represses the expression of CDH1 [receptor] by transcriptional regulation.
  Evidence (PMID 15311212; Homo sapiens): Known E-cadherin transcriptional repressors, such as SLUG (SNAI2), SIP1 (ZEB2), TWIST1, SNAIL (SNAI1) and ZEB1 (TCF8), but not E12/E47 (TCF3), had a lack of upregulation in cells expressing mutated E-cadherin compared to WT.
54. ZEB1 [nuclear factor] destabilizes mir-205 (non-coding RNA) by post transcriptional regulation.
  Evidence (PMID 24627491; Homo sapiens): Epithelial-mesenchymal transition (EMT) is required for the specification of tissues during embryonic development and is recapitulated during the metastatic progression of tumors. The miR-200 family plays a critical role in enforcing the epithelial state with their expression lost in cells undergoing EMT. EMT can be mediated by activation of the ZEB1 and ZEB2 (ZEB) transcription factors, which repress miR-200 expression via a self-reinforcing double negative feedback loop to promote the mesenchymal state.
55. ZEB1 [nuclear factor] destabilizes hsa-miR-200a-3p (microRNA) by post transcriptional regulation.
  Evidence (PMID 24627491; Homo sapiens): Epithelial-mesenchymal transition (EMT) is required for the specification of tissues during embryonic development and is recapitulated during the metastatic progression of tumors. The miR-200 family plays a critical role in enforcing the epithelial state with their expression lost in cells undergoing EMT. EMT can be mediated by activation of the ZEB1 and ZEB2 (ZEB) transcription factors, which repress miR-200 expression via a self-reinforcing double negative feedback loop to promote the mesenchymal state.
56. TWIST1 (Twist-related protein 1) [nuclear factor] increases the expression of VIM [extracellular] by transcriptional regulation.
  Evidence (PMID 34638469; Homo sapiens): These signalling cascades are also implicated in the induction of EMT via the transcriptional control of EMT-associated transcription factors, such as SNAI1, TWIST, ZEB1, SLUG and TCF3 leading to vimentin expression, as described above (Figure 2).
57. TWIST1 [nuclear factor] increases the expression of FN1 [extracellular] by transcriptional regulation.
  Evidence (PMID 30591455; Homo sapiens): Basic helix-loop-helix transcription factor Twist1 has been described as a master regulator of EMT, repressing the expression of epithelial phenotype markers responsible for cell–cell interaction such as E-cadherin, and at the same time inducing the expression of mesenchymal genes such as Vimentin and Fibronectin, which are involved in cancer cell mobility and invasion
58. TWIST1 [nuclear factor] represses the expression of CDH1 [receptor] by transcriptional regulation.
  Evidence (PMID 15311212; Homo sapiens): Known E-cadherin transcriptional repressors, such as SLUG (SNAI2), SIP1 (ZEB2), TWIST1, SNAIL (SNAI1) and ZEB1 (TCF8), but not E12/E47 (TCF3), had a lack of upregulation in cells expressing mutated E-cadherin compared to WT.
59. TWIST1 [nuclear factor] increases the expression of CDH2 [receptor] by transcriptional regulation.
  Evidence (PMID 16585154; Homo sapiens, PC-3 cell): Depletion of Twist1 mRNA by small interfering RNA resulted in decreased expression of both Twist1 and N-cadherin and the inhibition of cell migration. The effect of Twist1 on induction of N-cadherin mRNA required an E-box cis-element located within the first intron (+2,627) of the N-cadherin gene.
60. TWIST1 [nuclear factor] destabilizes mir-205 (non-coding RNA) by post transcriptional regulation.
  Evidence (PMID 20473948; Homo sapiens): The miR-200 family (miR-200a, -200b, -200c, -141 and -429) and miR-205 are frequently silenced in advanced cancer and have been implicated in epithelial to mesenchymal transition (EMT) and tumor invasion by targeting the transcriptional repressors of E-cadherin, ZEB1 and ZEB2. ZEB1 is also known to repress miR-200c-141 transcription in a negative feedback loop, but otherwise little is known about the transcriptional regulation of the miR-200 family and miR-205. TWIST1 associates directly with the miR-200 and miR-205 promoters, and may act as a repressor of miR-200 and miR-205 expression.
61. TWIST1 [nuclear factor] destabilizes hsa-miR-200a-3p (microRNA) by post transcriptional regulation.
  Evidence (PMID 20473948; Homo sapiens): The miR-200 family (miR-200a, -200b, -200c, -141 and -429) and miR-205 are frequently silenced in advanced cancer and have been implicated in epithelial to mesenchymal transition (EMT) and tumor invasion by targeting the transcriptional repressors of E-cadherin, ZEB1 and ZEB2. ZEB1 is also known to repress miR-200c-141 transcription in a negative feedback loop, but otherwise little is known about the transcriptional regulation of the miR-200 family and miR-205. TWIST1 associates directly with the miR-200 and miR-205 promoters, and may act as a repressor of miR-200 and miR-205 expression.
62. CDH2 (Cadherin-2) [receptor] up-regulates Epithelial-mesenchymal_transition (phenotype) (indirect).
  Evidence (PMID 31547193; Homo sapiens): N-cadherin is upregulated while E-cadherin is downregulated during EMT in cancers and this "cadherin switch" is associated with enhanced migratory and invasive traits, which caused inferior patient survival rate
63. TJP3 (Tight junction protein ZO-3) down-regulates Epithelial-mesenchymal_transition (phenotype) (indirect).
  Evidence (PMID 16314317; Homo sapiens): SIP1/ZEB2 is a member of the δEF-1 family of two-handed zinc finger nuclear factors. Here, we show that expression of SIP1 in human epithelial cells results in a clear morphological change from an epithelial to a mesenchymal phenotype. Induction of this epithelial dedifferentiation was accompanied by repression of several cell junctional proteins, with concomitant repression of their mRNA levels. The expression of these transcription factors is associated with epithelial mesenchymal transitions (EMT) during development. we could demonstrate physical interaction at the chromatin level between SIP1 and the promoter regions of E-cadherin, plakophilin 2, connexin 26 and ZO-3, all of which contain SIP1-binding sites. Hence, we have to conclude that E-cadherin and other junctional genes are simultaneously downregulated as part of the SIP1 driven reprogramming during EMT.
64. GJB2 (Gap junction beta-2 protein) down-regulates Epithelial-mesenchymal_transition (phenotype) (indirect).
  Evidence (PMID 16314317; Homo sapiens): SIP1/ZEB2 is a member of the δEF-1 family of two-handed zinc finger nuclear factors. Here, we show that expression of SIP1 in human epithelial cells results in a clear morphological change from an epithelial to a mesenchymal phenotype. Induction of this epithelial dedifferentiation was accompanied by repression of several cell junctional proteins, with concomitant repression of their mRNA levels. The expression of these transcription factors is associated with epithelial mesenchymal transitions (EMT) during development. we could demonstrate physical interaction at the chromatin level between SIP1 and the promoter regions of E-cadherin, plakophilin 2, connexin 26 and ZO-3, all of which contain SIP1-binding sites. Hence, we have to conclude that E-cadherin and other junctional genes are simultaneously downregulated as part of the SIP1 driven reprogramming during EMT.
65. PKP2 (Plakophilin-2) down-regulates Epithelial-mesenchymal_transition (phenotype) (indirect).
  Evidence (PMID 16314317; Homo sapiens): SIP1/ZEB2 is a member of the δEF-1 family of two-handed zinc finger nuclear factors. Here, we show that expression of SIP1 in human epithelial cells results in a clear morphological change from an epithelial to a mesenchymal phenotype. Induction of this epithelial dedifferentiation was accompanied by repression of several cell junctional proteins, with concomitant repression of their mRNA levels. The expression of these transcription factors is associated with epithelial mesenchymal transitions (EMT) during development. we could demonstrate physical interaction at the chromatin level between SIP1 and the promoter regions of E-cadherin, plakophilin 2, connexin 26 and ZO-3, all of which contain SIP1-binding sites. Hence, we have to conclude that E-cadherin and other junctional genes are simultaneously downregulated as part of the SIP1 driven reprogramming during EMT.
66. GSK3B/Axin/APC (complex: AXIN1, APC, GSK3B) destabilizes SNAI2 by phosphorylation.
  Evidence (PMID 22727060; Homo sapiens, MCF-7 cell): In this study, we have demonstrated the inhibitory effects of Slug/Snail2 phosphorylation by GSK-3β on EMT. GSK-3β can regulate Snail1 function via phosphorylation at two consensus motifs: phosphorylation at the first motif regulates its ubiquitination by β-transducin repeat containing protein (β-TrCP), whereas phosphorylation at the second motif controls its subcellular localization [10]. A non-phosphorylated variant of Snail1 resides more stably in the nucleus to exclusively induce EMT [5]. GSK-3β can inhibit Snail1 expression via inhibiting its transcription [11], as well as by regulating Snail1 degradation and nuclear translocation.
67. GSK3B/Axin/APC (complex) destabilizes SNAI1 [nuclear factor] by phosphorylation.
  Evidence (PMID 17692821; Homo sapiens): Glycogen synthase kinase-3beta (GSK-3beta) regulates the Snail1 level by degrading Snail1 protein. Glycogen synthase kinase-3β (GSK-3β) has recently been demonstrated to regulate the Snail1 level by phosphorylation, β-TrCP-directed ubiquitination, and proteasomal degradation
68. GSK3B/Axin/APC (complex) down-regulates CTNNB1 by binding.
  Evidence (PMID 9482734; Chlorocebus aethiops, COS-7 cell): Axin, a negative regulator of the Wnt signaling pathway, forms a complex with GSK-3beta and beta-catenin and promotes GSK-3beta-dependent phosphorylation of beta-catenin
69. hsa-miR-200a-3p (microRNA) destabilizes ZEB1 [nuclear factor] by post transcriptional regulation.
  Evidence (PMID 18376396; Homo sapiens): On the basis of the preceding observations, we surmised that a function of miR-205 and the miR-200 family is to prevent expression of ZEB1 and SIP1 in epithelial cells, which may otherwise trigger EMT by downregulating E-cadherin, and further, that downregulation of the microRNAs may be sufficient to initiate EMT. To test this, we examined the effect of the microRNA inhibitors on cell phenotype.We found that all five members of the microRNA-200 family (miR-200a, miR-200b, miR-200c, miR-141 and miR-429) and miR-205 were markedly downregulated in cells that had undergone EMT in response to transforming growth factor (TGF)-β or to ectopic expression of the protein tyrosine phosphatase Pez.Together, these microRNAs cooperatively regulate expression of the E-cadherin transcriptional repressors ZEB1 (also known as δEF1) and SIP1 (also known as ZEB2), factors previously implicated in EMT and tumour metastasis.
70. hsa-miR-200a-3p (microRNA) destabilizes ZEB2 [nuclear factor] by post transcriptional regulation.
  Evidence (PMID 18376396; Homo sapiens): On the basis of the preceding observations, we surmised that a function of miR-205 and the miR-200 family is to prevent expression of ZEB1 and SIP1 in epithelial cells, which may otherwise trigger EMT by downregulating E-cadherin, and further, that downregulation of the microRNAs may be sufficient to initiate EMT. To test this, we examined the effect of the microRNA inhibitors on cell phenotype.We found that all five members of the microRNA-200 family (miR-200a, miR-200b, miR-200c, miR-141 and miR-429) and miR-205 were markedly downregulated in cells that had undergone EMT in response to transforming growth factor (TGF)-β or to ectopic expression of the protein tyrosine phosphatase Pez.Together, these microRNAs cooperatively regulate expression of the E-cadherin transcriptional repressors ZEB1 (also known as δEF1) and SIP1 (also known as ZEB2), factors previously implicated in EMT and tumour metastasis.
71. mir-205 (non-coding RNA) destabilizes ZEB2 [nuclear factor] by post transcriptional regulation.
  Evidence (PMID 18376396; Homo sapiens): On the basis of the preceding observations, we surmised that a function of miR-205 and the miR-200 family is to prevent expression of ZEB1 and SIP1 in epithelial cells, which may otherwise trigger EMT by downregulating E-cadherin, and further, that downregulation of the microRNAs may be sufficient to initiate EMT. To test this, we examined the effect of the microRNA inhibitors on cell phenotype.We found that all five members of the microRNA-200 family (miR-200a, miR-200b, miR-200c, miR-141 and miR-429) and miR-205 were markedly downregulated in cells that had undergone EMT in response to transforming growth factor (TGF)-β or to ectopic expression of the protein tyrosine phosphatase Pez.Together, these microRNAs cooperatively regulate expression of the E-cadherin transcriptional repressors ZEB1 (also known as δEF1) and SIP1 (also known as ZEB2), factors previously implicated in EMT and tumour metastasis.
72. mir-205 (non-coding RNA) destabilizes ZEB1 [nuclear factor] by post transcriptional regulation.
  Evidence (PMID 18376396; Homo sapiens): On the basis of the preceding observations, we surmised that a function of miR-205 and the miR-200 family is to prevent expression of ZEB1 and SIP1 in epithelial cells, which may otherwise trigger EMT by downregulating E-cadherin, and further, that downregulation of the microRNAs may be sufficient to initiate EMT. To test this, we examined the effect of the microRNA inhibitors on cell phenotype.We found that all five members of the microRNA-200 family (miR-200a, miR-200b, miR-200c, miR-141 and miR-429) and miR-205 were markedly downregulated in cells that had undergone EMT in response to transforming growth factor (TGF)-β or to ectopic expression of the protein tyrosine phosphatase Pez.Together, these microRNAs cooperatively regulate expression of the E-cadherin transcriptional repressors ZEB1 (also known as δEF1) and SIP1 (also known as ZEB2), factors previously implicated in EMT and tumour metastasis.
73. TCF7 (Transcription factor 7) [nuclear factor] increases the expression of VIM [extracellular] by transcriptional regulation.
  Evidence (PMID 40025258; Homo sapiens): Specifically, TCF7 knockdown resulted in decreased levels of N-cadherin, Vimentin, Snail, and Fibronectin 1 (FN1), whereas TCF7 overexpression led to an increase in these proteins (Fig. 3C).
74. TCF7 [nuclear factor] increases the expression of FN1 [extracellular] by transcriptional regulation.
  Evidence (PMID 40025258; Homo sapiens): Specifically, TCF7 knockdown resulted in decreased levels of N-cadherin, Vimentin, Snail, and Fibronectin 1 (FN1), whereas TCF7 overexpression led to an increase in these proteins (Fig. 3C).
75. TCF7 [nuclear factor] increases the expression of SNAI1 [nuclear factor] by transcriptional regulation.
  Evidence (PMID 40025258; Homo sapiens): Specifically, TCF7 knockdown resulted in decreased levels of N-cadherin, Vimentin, Snail, and Fibronectin 1 (FN1), whereas TCF7 overexpression led to an increase in these proteins (Fig. 3C).
76. TCF7 [nuclear factor] increases the expression of CDH2 [receptor] by transcriptional regulation.
  Evidence (PMID 40025258; Homo sapiens): Specifically, TCF7 knockdown resulted in decreased levels of N-cadherin, Vimentin, Snail, and Fibronectin 1 (FN1), whereas TCF7 overexpression led to an increase in these proteins (Fig. 3C).
77. LEF1 (Lymphoid enhancer-binding factor 1) [nuclear factor] increases the expression of VIM [extracellular] by transcriptional regulation.
  Evidence (PMID 28670499; Homo sapiens): LEF1 is essential in stem cell maintenance and organ development, especially in its role in epithelial-mesenchymal transition (EMT) by activating the transcription of hallmark EMT effectors including N-Cadherin, Vimentin, and Snail.
78. LEF1 [nuclear factor] increases the expression of SNAI1 [nuclear factor] by transcriptional regulation.
  Evidence (PMID 28670499; Homo sapiens): LEF1 is essential in stem cell maintenance and organ development, especially in its role in epithelial-mesenchymal transition (EMT) by activating the transcription of hallmark EMT effectors including N-Cadherin, Vimentin, and Snail.
79. LEF1 [nuclear factor] increases the expression of CDH2 [receptor] by transcriptional regulation.
  Evidence (PMID 28670499; Homo sapiens): LEF1 is essential in stem cell maintenance and organ development, especially in its role in epithelial-mesenchymal transition (EMT) by activating the transcription of hallmark EMT effectors including N-Cadherin, Vimentin, and Snail.

Genes: AKT1, AKT2, AKT3, ALK, APC, AXIN1, AXL, CDH1, CDH2, CLDN3, CLDN4, CLDN7, CSF1R, CTNNB1, DDR1, DDR2, DVL1, EGFR, EPHA1, EPHA2, EPHA3, EPHA4, EPHA5, EPHA6, EPHA7, EPHA8, EPHB1, EPHB2, EPHB3, EPHB4, ERBB2, ERBB3, ERBB4, FGFR1, FGFR2, FGFR3, FGFR4, FLT1, FLT3, FLT4, FN1, FZD1, FZD10, FZD2, FZD3, FZD4, FZD5, FZD6, FZD7, FZD8, FZD9, GJB2, GSK3B, HIF1A, HMGA2, IGF1R, INSR, INSRR, KDR, KIT, LEF1, LMTK1, LMTK2, LTK, MERTK, MET, MMP2, MST1R, MUSK, NOTCH1, NTRK1, NTRK2, NTRK3, OCLN, PDGFRA, PDGFRB, PIK3CA, PIK3R1, PKP2, PTK7, RET, ROR1, ROR2, ROS1, RYK, SMAD2, SMAD3, SMAD4, SNAI1, SNAI2, TCF7, TEK, TGFB1, TGFB2, TGFB3, TIE1, TJP3, TWIST1, TYRO3, VIM, WNT1, WNT10A, WNT10B, WNT11, WNT16, WNT2, WNT2B, WNT3, WNT3A, WNT4, WNT5A, WNT5B, WNT6, WNT7A, WNT7B, WNT8A, WNT8B, WNT9A, WNT9B, ZEB1, ZEB2

Pathway: Epithelial–mesenchymal transition
SIGNOR pathway: SIGNOR-EMT

Epithelial-mesenchymal transition (EMT) is a process by which epithelial cells lose their differentiated properties and acquire a mesenchymal phenotype, characterized by increased motility and invasiveness. Although EMT plays a physiological role during embryogenesis and wound healing, it is aberrantly reactivated in cancer, promoting tumor invasion and metastasis. At the molecular level, key signaling pathways, including TGF-β/SMAD, Wnt/β-catenin, Notch, and PI3K/AKT, converge on the transcription factors SNAIL, TWIST, and ZEB, which repress E-cadherin and induce mesenchymal markers such as N-cadherin and vimentin, completing the so-called cadherin switch.